Reaction: H2O + Palmitoyl-CoA <-> Coenzyme A + Palmitate (SABIO-RK)

Bos taurus: palmitoyl[protein] hydrolase (EC 3.1.2.22), PPT1 (P45478). Source: Molecular cloning and expression of palmitoyl-protein thioesterase (PMID 7916016).
  - Palmitoyl-CoA + H2O => Palmitate + Coenzyme A; tissue brain; recombinant; pH 7.6, 37 °C; Km(Palmitoyl-CoA) 5.7e-06 M, Vmax 9.5e-08 mol s^-1 g^-1, concentration(unknown compound) 0.0016 to 0.0044 mg/ml
Cricetulus griseus: palmitoyl-CoA hydrolase (EC 3.1.2.2). Source: Peroxisome proliferator-induced acyl-CoA thioesterase from rat liver cytosol: molecular cloning and functional expression in Chinese hamster ovary cells (PMID 9163348).
  - H2O + Palmitoyl-CoA => Coenzyme A + Palmitate; tissue CHO cell; rate law Michaelis-Menten; pH 7.4, 25 °C; concentration(Palmitoyl-CoA) 1e-06 to 0.0001 M, Vmax 2e-06 mol s^-1 g^-1, Km(Palmitoyl-CoA) 2e-06 M
Escherichia coli: Thiolester hydrolases (EC 3.1.2), entH (P0A8Y8). Source: In vitro kinetic analysis of substrate specificity in enterobactin biosynthetic lower pathway enzymes provides insight into the biochemical function of the hot dog-fold thioesterase EntH (PMID 19119850).
  - H2O + Palmitoyl-CoA => Palmitate + Coenzyme A; rate law Michaelis-Menten; recombinant; pH 7.5, 25 °C; Km(Palmitoyl-CoA) 5.5e-05 ± 9e-06 M, kcat 0.085 ± 0.004 s^-1
Homo sapiens: Thiolester hydrolases (EC 3.1.2), ACOT13 (Q9NPJ3). Source: Crystal structure of human thioesterase superfamily member 2 (PMID 16934754).
  - H2O + Palmitoyl-CoA => Coenzyme A + Palmitate; tissue brain; rate law Michaelis-Menten; recombinant; pH 7.5, 25 °C; concentration(Palmitoyl-CoA) 8e-06 M, kcat/Km(Palmitoyl-CoA) 280 M^-1 s^-1, Km(Palmitoyl-CoA) 1.6e-05 ± 1e-06 M, kcat 0.0044 ± 0.0001 s^-1
Homo sapiens: palmitoyl-CoA hydrolase (EC 3.1.2.2), ACOT7 (O00154). Source: Purification, molecular cloning, and genomic organization of human brain long-chain acyl-CoA hydrolase (PMID 10578051).
  - H2O + Palmitoyl-CoA => Coenzyme A + Palmitate; tissue brain; rate law Michaelis-Menten; pH 7.4, 30 °C; Vmax 0.004917 katal g^-1, concentration(Palmitoyl-CoA) 0 to 5e-05 M, concentration(unknown compound) 1.8e-05 mg/ml, Km(Palmitoyl-CoA) 6.4e-06 M
Homo sapiens: palmitoyl-CoA hydrolase (EC 3.1.2.2), ACOT2 (P49753). Source: Analysis of the mouse and human acyl-CoA thioesterase (ACOT) gene clusters shows that convergent, functional evolution results in a reduced number of human peroxisomal ACOTs (PMID 16940157).
  - H2O + Palmitoyl-CoA => Palmitate + Coenzyme A; tissue liver; recombinant; pH 7.4; Km(Palmitoyl-CoA) 2e-06 ± 6e-07 M, Vmax 1.093e-05 ± 5e-08 mol s^-1 g^-1
Homo sapiens: palmitoyl-CoA hydrolase (EC 3.1.2.2), THEM4 (Q5T1C6). Source: The Akt C-terminal modulator protein is an acyl-CoA thioesterase of the Hotdog-Fold family (PMID 19453107).
  - H2O + Palmitoyl-CoA => Palmitate + Coenzyme A
  values for mutant delta39 C-terminal His6-tag, pH 7.5, 25.0 °C: Km(Palmitoyl-CoA) 2.6e-06 M, kcat(Palmitoyl-CoA) 3.9 s^-1, kcat/Km(Palmitoyl-CoA) 1.5e+06 M^-1 s^-1
Homo sapiens: palmitoyl-CoA hydrolase (EC 3.1.2.2), ACOT1 (Q86TX2). Source: Analysis of the mouse and human acyl-CoA thioesterase (ACOT) gene clusters shows that convergent, functional evolution results in a reduced number of human peroxisomal ACOTs (PMID 16940157).
  - Palmitoyl-CoA + H2O => Palmitate + Coenzyme A; tissue liver; recombinant; pH 7.4; Km(Palmitoyl-CoA) 3.6e-06 ± 2.6e-06 M, Vmax 1.152e-05 ± 7e-07 mol s^-1 g^-1
Homo sapiens: palmitoyl-CoA hydrolase (EC 3.1.2.2), THEM5 (Q8N1Q8). Source: Acyl coenzyme A thioesterase Them5/Acot15 is involved in cardiolipin remodeling and fatty liver development (PMID 22586271).
  - H2O + Palmitoyl-CoA => Coenzyme A + Palmitate; tissue liver; rate law Michaelis-Menten; recombinant; pH 7.5, 37 °C; Km(Palmitoyl-CoA) 2.4e-06 M, kcat 16.6 s^-1, kcat/Km(Coenzyme A) 6.9e+06 M^-1 s^-1, concentration(Palmitoyl-CoA) 1e-06 to 0.0002 M
Homo sapiens: acyl-CoA hydrolase (EC 3.1.2.20), ACOT13 (Q9NPJ3). Source: The mechanisms of human hotdog-fold thioesterase 2 (hTHEM2) substrate recognition and catalysis illuminated by a structure and function based analysis (PMID 19170545).
  - H2O + Palmitoyl-CoA => Coenzyme A + Palmitate; rate law Michaelis-Menten; recombinant; pH 7.5, 25 °C; Km(Palmitoyl-CoA) 1.6e-05 ± 1e-06 M, kcat/Km(Palmitoyl-CoA) 280 M^-1 s^-1, kcat 0.0044 ± 0.0001 s^-1
Mus musculus: Thiolester hydrolases (EC 3.1.2), Acot13 (Q9CQR4). Source: Thioesterase superfamily member 2 (Them2)/acyl-CoA thioesterase 13 (Acot13): a homotetrameric hotdog fold thioesterase with selectivity for long-chain fatty acyl-CoAs (PMID 19405909).
  - Palmitoyl-CoA + H2O => Coenzyme A + Palmitate; rate law Substrate inhibition; recombinant; pH 7.5, 37 °C; Vmax 6.35e-07 mol s^-1 g^-1, kcat/Km(Palmitoyl-CoA) 3800 M^-1 s^-1, concentration(Palmitoyl-CoA) 0 to 0.0001 M, Ki(Palmitoyl-CoA) 5.61e-05 M, kcat 0.038 s^-1, Km(Palmitoyl-CoA) 1e-05 M
Mus musculus: Thiolester hydrolases (EC 3.1.2), Acot13 (Q9CQR4), Pctp (P53808), Acot13 (Q9CQR4). Source: Thioesterase superfamily member 2 (Them2)/acyl-CoA thioesterase 13 (Acot13): a homotetrameric hotdog fold thioesterase with selectivity for long-chain fatty acyl-CoAs (PMID 19405909).
  - H2O + Palmitoyl-CoA => Coenzyme A + Palmitate; rate law Michaelis-Menten; recombinant; pH 7.5, 37 °C; Vmax 9.467e-07 mol s^-1 g^-1, kcat 0.057 s^-1, Km(Palmitoyl-CoA) 1.8e-05 M, concentration(Palmitoyl-CoA) 0 to 0.0001 M, kcat/Km(Palmitoyl-CoA) 3200 M^-1 s^-1
  - Palmitoyl-CoA + H2O => Palmitate + Coenzyme A; rate law Michaelis-Menten; recombinant; pH 7.5, 37 °C; kcat/Km(Palmitoyl-CoA) 4200 M^-1 s^-1, Km(Palmitoyl-CoA) 1.59e-05 M, Vmax 1.087e-06 mol s^-1 g^-1, kcat 0.0066 s^-1, concentration(Palmitoyl-CoA) 0 to 0.0001 M
Mus musculus: palmitoyl-CoA hydrolase (EC 3.1.2.2), Acot1 (O55137). Source: The peroxisome proliferator-induced cytosolic type I acyl-CoA thioesterase (CTE-I) is a serine-histidine-aspartic acid alpha /beta hydrolase (PMID 11694534).
  - Palmitoyl-CoA + H2O => Palmitate + Coenzyme A; tissue liver; recombinant; Vmax 2e-05 mol s^-1 g^-1, specific enz. activity 2.333e-06 mol s^-1 g^-1, concentration(Palmitoyl-CoA) 0 to 1e-05 M, Km(Palmitoyl-CoA) 2.6e-06 M
  - Palmitoyl-CoA + H2O => Coenzyme A + Palmitate; tissue liver; Vmax 3.833e-07 mol s^-1 g^-1, concentration(Palmitoyl-CoA) 0 to 1e-05 M, Km(Palmitoyl-CoA) 6e-07 M
  - H2O + Palmitoyl-CoA => Coenzyme A + Palmitate; tissue liver; concentration(Palmitoyl-CoA) 1e-05 M, Vmax 1.667e-09 mol s^-1 g^-1
  - Palmitoyl-CoA + H2O => Palmitate + Coenzyme A; tissue liver; concentration(Palmitoyl-CoA) 1e-05 M, Vmax 1.667e-09 mol s^-1 g^-1
  - H2O + Palmitoyl-CoA => Palmitate + Coenzyme A; tissue liver; concentration(Palmitoyl-CoA) 1e-05 M, Vmax 1.667e-09 mol s^-1 g^-1
Mus musculus: palmitoyl-CoA hydrolase (EC 3.1.2.2), Acot5 (Q6Q2Z6). Source: Molecular cloning and characterization of two mouse peroxisome proliferator-activated receptor alpha (PPARalpha)-regulated peroxisomal acyl-CoA thioesterases (PMID 15007068).
  - H2O + Palmitoyl-CoA => Palmitate + Coenzyme A; tissue liver; recombinant; pH 7.4; Vmax 8.167e-06 mol s^-1 g^-1, Km(Palmitoyl-CoA) 1.59e-05 M, concentration(Palmitoyl-CoA) 0 to 2.5e-05 M
Mus musculus: palmitoyl-CoA hydrolase (EC 3.1.2.2), Acot7 (Q91V12). Source: A 50-kDa isoform of mouse brain acyl-CoA hydrolase: expression and molecular properties (PMID 15288813).
  - Palmitoyl-CoA + H2O => Coenzyme A + Palmitate; tissue Neuroblastoma Neuro-2a cells; rate law Michaelis-Menten; recombinant; 30 °C; Vmax 0.003333 mol s^-1 g^-1, Km(Palmitoyl-CoA) 1.6e-05 M, concentration(Palmitoyl-CoA) 2e-06 to 5e-05 M
  - H2O + Palmitoyl-CoA => Coenzyme A + Palmitate; tissue Neuroblastoma Neuro-2a cells; rate law Michaelis-Menten; recombinant; 30 °C; concentration(Palmitoyl-CoA) 2e-06 to 5e-05 M, Km(Palmitoyl-CoA) 1.2e-05 M, Vmax 0.002783 mol s^-1 g^-1
Mus musculus: palmitoyl-CoA hydrolase (EC 3.1.2.2), Acot3 (Q9QYR7). Source: Molecular cloning and characterization of two mouse peroxisome proliferator-activated receptor alpha (PPARalpha)-regulated peroxisomal acyl-CoA thioesterases (PMID 15007068).
  - H2O + Palmitoyl-CoA => Palmitate + Coenzyme A; tissue liver; recombinant; pH 7.4; Km(Palmitoyl-CoA) 4e-06 M, concentration(Palmitoyl-CoA) 0 to 2.5e-05 M, Vmax 3.083e-05 mol s^-1 g^-1
Penicillium brevicompactum: Carboxylic ester hydrolases (EC 3.1.1), mpaH' (A0A0B5LB55). Source: Compartmentalized biosynthesis of mycophenolic acid (PMID 31209052).
  - H2O + Palmitoyl-CoA => Coenzyme A + Palmitate
Rattus norvegicus: palmitoyl-CoA hydrolase (EC 3.1.2.2), Acot7 (Q64559). Source: Peroxisome proliferator-induced acyl-CoA thioesterase from rat liver cytosol: molecular cloning and functional expression in Chinese hamster ovary cells (PMID 9163348).
  - Palmitoyl-CoA + H2O => Coenzyme A + Palmitate; tissue liver; rate law Michaelis-Menten; recombinant; pH 7.4, 25 °C; concentration(Palmitoyl-CoA) 1e-06 to 0.0001 M, Km(Palmitoyl-CoA) 1e-05 M, Vmax 1.817e-05 mol s^-1 g^-1, Vmax 0.004167 mol s^-1 g^-1
Rhodotorula aurantiaca: palmitoyl-CoA hydrolase (EC 3.1.2.2). Source: Influence of moderate temperatures on myristoyl-CoA metabolism and acyl-CoA thioesterase activity in the psychrophilic antarctic yeast Rhodotorula aurantiaca (PMID 11279019).
  - Palmitoyl-CoA + H2O => Coenzyme A + Palmitate; rate law Michaelis-Menten; pH 7.2, 25 °C; kcat/Km(Palmitoyl-CoA) 7e+06 M^-1 s^-1, Km(Palmitoyl-CoA) 2.3e-05 ± 4e-06 M, concentration(Palmitoyl-CoA) 1e-05 to 0.00015 M, kcat 153 ± 12 s^-1